SAMD4A: innate immunity interactions
Curated in InnateDB. Organism: Homo sapiens.

- STAT5A physically associates with SAMD4A gene (physical association; SAMD4A DNA). chromatin immunoprecipitation array, CD4-positive, alpha-beta T cell, peripheral blood, PMID 24497979